A KEGG ortholog group

## Reactions catalysed
  L-Ornithine + (3R)-3-Hydroxyacyl-[acyl-carrier protein] <=> Lyso-ornithine lipid + Acyl-carrier protein (R11801)

## Functional classification
  KEGG Orthology (KO) > Not Included in Pathway or Brite > Unclassified: metabolism > Enzymes with EC numbers
  Enzymes > 2. Transferases > 2.3  Acyltransferases > 2.3.2  Aminoacyltransferases > 2.3.2.30  this ortholog

Name of this ortholog: L-ornithine Nalpha-acyltransferase
KEGG ortholog K22310
Symbol: olsB
EC: 2.3.2.30

## Genes in model organisms
  Mycobacterium tuberculosis H37Rv: Rv3027c
  Pseudomonas aeruginosa PAO1: PA4350

## Cross-references
  COG: COG3176

## References
  Gao JL et al. Identification of a gene required for the formation of lyso-ornithine lipid, an intermediate in the biosynthesis of ornithine-containing lipids. Mol Microbiol 53:1757-70 (2004) doi:10.1111/j.1365-2958.2004.04240.x
  Vences-Guzman MA et al. Agrobacteria lacking ornithine lipids induce more rapid tumour formation. Environ Microbiol 15:895-906 (2013) doi:10.1111/j.1462-2920.2012.02867.x
